Prostaglandin F3alpha
KEGG compound C06476

Properties
- Formula: C20H32O5
- Exact mass: 352.225
- Mol weight: 352.4651

Classification
- Compounds with biological roles > Lipids > Eicosanoids > Prostaglandins
- Lipids > FA  Fatty acyls > FA03 Eicosanoids > FA0301 Prostaglandins

Cross-references
- PubChem: 8708
- ChEBI: 36075
- LIPIDMAPS: LMFA03010138
- 3DMET: B02036
- NIKKAJI: J39.476I
